GEMIN8: pathway-derived functional interactions
Reactome functional interaction network. Organism: Homo sapiens.

- GEMIN8 is acted on by [activation] AAAS, NDC1, NUP107, NUP133, NUP153, NUP155, NUP160, NUP188, NUP205, NUP210, NUP214, NUP35, NUP37, NUP42, NUP43, NUP50, NUP54, NUP58, NUP62, NUP85, NUP88, NUP93, NUP98, POM121, POM121C, RAE1, RANBP2, SEC13, SEH1L, TPR.
- GEMIN8 is acted on by [catalysis] CLNS1A, PRMT5, TGS1, WDR77.
- GEMIN8 is functionally linked, without direction, to [same complex, shared input] SNRPB, SNRPD1, SNRPD2, SNRPD3, SNRPE, SNRPF, SNRPG, SNUPN.
- GEMIN8 is functionally linked, without direction, to [same complex] DDX20, GEMIN2, GEMIN4, GEMIN5, GEMIN6, GEMIN7, SMN1.